kdo-phospho-heptosyl-phospho-heptosyl-heptosyl-kdo2-lipidA (cpd15492) in ModelSEED biochemistry

formula C139H241N2O70P4, charge -11, mass 3185.0; SMILES CCCCCCCCCCCCCC(=O)O[C@H](CCCCCCCCCCC)CC(=O)O[C@@H]1[C@@H](NC(=O)C[C@@H](CCCCCCCCCCC)OC(=O)CCCCCCCCCCC)[C@H](OC[C@H]2O[C@H](OP(=O)([O-])[O-])[C@H](NC(=O)C[C@H](O)CCCCCCCCCCC)[C@@H](OC(=O)C[C@H](O)CCCCCCCCCCC)[C@@H]2O)O[C@H](CO[C@]2(C(=O)[O-])C[C@@H](O[C@]3(C(=O)[O-])C[C@@H](O[C@]4(C(=O)[O-])C[C@@H](O)[C@@H](O)[C@@H]([C@H](O)CO)O4)[C@@H](O)[C@@H]([C@H](O)CO)O3)[C@@H](O[C@H]3O[C@H]([C@H](O)CO)[C@@H](OP(=O)([O-])[O-])[C@H](O[C@@H]4O[C@H]([C@H](O)CO[C@H]5O[C@H]([C@@H](O)CO)[C@@H](O)[C@H](O)[C@@H]5O)[C@@H](OP(=O)([O-])[O-])[C@H](O)[C@@H]4O)[C@@H]3O)[C@@H]([C@H](O)CO)O2)[C@H]1OP(=O)([O-])[O-]; InChIKey HKWVBDGTKAFRJF-SMOKPPPPSA-C

Synonyms: inner core oligosaccharide-lipid A with Kdo(III) (E. coli)

MetaCyc CPD0-2257; BiGG kphphhlipa

Formed in:
- CMP-KDO + phospho-heptosyl-phospho-heptosyl-heptosyl-kdo2-lipidA => CMP + H+ + kdo-phospho-heptosyl-phospho-heptosyl-heptosyl-kdo2-lipidA (rxn08954)
Consumed in:
- 3 H+ + dTDP-rhamnose + kdo-phospho-heptosyl-phospho-heptosyl-heptosyl-kdo2-lipidA <=> dTDP + inner core oligosaccharide lipid A (rxn09225)